diacylglyceryl-N,N,N-trimethylhomoserine (18:1(9Z)/18:1(11Z)) (cpd30267) in ModelSEED biochemistry

Formed in:
- 3 S-Adenosyl-L-methionine + diacylglycerolhomoserine (18:1(9Z)/18:1(11Z)) <=> 3 S-Adenosyl-homocysteine + 3 H+ + diacylglyceryl-N,N,N-trimethylhomoserine (18:1(9Z)/18:1(11Z)) (rxn35139)
Consumed in:
- 2 NADH + O2 + 2 H+ + diacylglyceryl-N,N,N-trimethylhomoserine (18:1(9Z)/18:1(11Z)) <=> 2 H2O + 2 NAD + diacylglyceryl-N,N,N-trimethylhomoserine (18:2(9Z,12Z)/18:1(11Z)) (rxn34942)